A biochemical reaction

Equation
4-Deoxy-L-erythro-hex-4-enopyranuronate <=> (4S,5S)-4,5-Dihydroxy-2,6-dioxohexanoate

Compounds
- (4S,5S)-4,5-Dihydroxy-2,6-dioxohexanoate (C04471, C6H8O6)
- 4-Deoxy-L-erythro-hex-4-enopyranuronate (C22713, C6H8O6)

This reaction is 4,5-unsaturated pyranuronate lyase (ring-opening).
KEGG reaction R13197

Enzymes
- unsaturated pyranuronate lyase (EC 4.2.99.25)

Cross-references
- RHEA: 76574
